Reaction: 6-Phospho-D-gluconate + Thionicotinamide adenine dinucleotide phosphate <-> H+ + CO2 + D-Ribulose 5-phosphate + Reduced thionicotinamide adenine dinucleotide phosphate (SABIO-RK)

Haemophilus influenzae: phosphogluconate dehydrogenase (decarboxylating) (EC 1.1.1.44), gnd (P43774). Source: Kinetic studies of Haemophilus influenzae 6-phosphogluconate dehydrogenase (PMID 2783298).
  6-Phospho-D-gluconate + Thionicotinamide adenine dinucleotide phosphate => H+ + Reduced thionicotinamide adenine dinucleotide phosphate + D-Ribulose 5-phosphate + CO2; rate law Sequential; pH 7, 23 °C; concentration(6-Phospho-D-gluconate) 0.001 M, Km(Thionicotinamide adenine dinucleotide phosphate) 6.7e-05 M, Vmax 0.0003333 mol s^-1 g^-1